Phosphatidylinositol signaling system (SBML model, repository biomodels-net/path2models)

Organism: Homo sapiens
Annotated as: KEGG hsa04070

Model of “Phosphatidylinositol signaling system” in “Homo sapiens (human)”
Original Entry
KGML comment: “Creation date: Nov 1, 2010 14:07:52 +0900 (GMT+09:00)”
KGML version was: 0.71

Compartments: Phosphatidylinositol signaling system (size 1)

Species
- PTEN: symbol qual_PTEN; KEGG hsa:5728; GeneID 5728; OMIM:601728; Ensembl ENSG00000171862; UniProt P60484 PTEN; UniProt F6KD01; hgnc HGNC:9588; EC 3.1.3.67. Original Kegg Entry Description for “PTEN, 10q23del, BZS, DEC, GLM2, MGC11227, MHAM, MMAC1, PTEN1, TEP1”: phosphatase and tensin homolog
- IPPK: symbol qual_IPPK; KEGG hsa:64768; GeneID 64768; Ensembl ENSG00000127080; UniProt Q9H8X2 IPPK; hgnc HGNC:14645; KEGG R05202; EC 2.7.1.158. Original Kegg Entry Description for “IPPK, C9orf12, FLJ13163, INSP5K2, IP5K, IPK1, KIAA0699, bA476B13.1”: inositol 1,3,4,5,6-pentakisphosphate 2-kinase (EC:2.7.1.158)
- 1-Phosphatidyl-1D-myo-inositol 3,4-bisphosphate: symbol qual_SId_Phosphatidyl1Dmyoinositol_34bisphosphate; KEGG C11554; CHEBI:16152. Original Kegg Entry 1,2-Diacyl-sn-glycero-3-phospho-(1'-myo-inositol-3',4'-bisphosphate) All given names: 1-Phosphatidyl-1D-myo-inositol 3,4-bisphosphate 1,2-Diacyl-sn-glycero-3-phospho-(1'-myo-inositol-3',4'-bisphosphate) Formula: C11H19O19P3R2
- 1-Phosphatidyl-1D-myo-inositol 3,5-bisphosphate: symbol qual_SId_Phosphatidyl1Dmyoinositol_35bisphosphate; KEGG C11556; CHEBI:16851. Original Kegg Entry 1,2-Diacyl-sn-glycero-3-phospho-(1'-myo-inositol-3',5'-bisphosphate) All given names: 1-Phosphatidyl-1D-myo-inositol 3,5-bisphosphate 1,2-Diacyl-sn-glycero-3-phospho-(1'-myo-inositol-3',5'-bisphosphate) Formula: C11H19O19P3R2
- 1-Phosphatidyl-1D-myo-inositol 5-phosphate: symbol qual_SId_Phosphatidyl1Dmyoinositol_5phosphate; KEGG C11557; CHEBI:16500. Original Kegg Entry 1,2-Diacyl-sn-glycero-3-phospho-(1'-myo-inositol-5'-phosphate) All given names: 1-Phosphatidyl-1D-myo-inositol 5-phosphate 1,2-Diacyl-sn-glycero-3-phospho-(1'-myo-inositol-5'-phosphate) Formula: C11H18O16P2R2
- PLC: symbol qual_PLC; KEGG hsa:113026; KEGG hsa:23236; KEGG hsa:51196; KEGG hsa:5330; KEGG hsa:5331; KEGG hsa:5332; KEGG hsa:5333; KEGG hsa:5335. Original Kegg Entry Description for “PLCD3, MGC71172”: phospholipase C, delta 3 (EC:3.1.4.11) Description for “PLCB1, EIEE12, FLJ45792, PI-PLC, PLC-154, PLC-I, PLC154, PLCB1A, PLCB1B”: phospholipase C, beta 1 (phosphoinositide-specific) (EC:3.1.4.11) Description for “PLCE1, FLJ23659, KIAA1516, MGC167842, NPHS3, PLCE, PPLC”: phospholipase C, epsilon 1 Description for “PLCB2, FLJ38135”: phospholipase C, beta 2 (EC:3.1.4.11) Description for “PLCB3, FLJ37084”: phospholipase C, beta 3 (phosphatidylinositol-specific) (EC:3.1.4.11) Description for “PLCB4, FLJ16169, PI-PLC”: phospholipase C, beta 4 (E
- D-myo-Inositol: symbol qual_DmyoInositol; KEGG C11174; CHEBI:62919. Original Kegg Entry Diphospho-myo-inositol pentakisphosphate All given names: 1-Diphosinositol pentakisphosphate D-myo-Inositol, 2,3,4,5,6-pentakis(dihydrogen phosphate) 1-(trihydrogen diphosphate) Diphospho-myo-inositol pentakisphosphate Formula: C6H19O27P7
- Ca2+: symbol qual_Ca2; KEGG C00076; CHEBI:29108. Original Kegg Entry Calcium ion All given names: Calcium cation Ca2+ Calcium(2+) Calcium ion Formula: Ca
- Focal adhesion: symbol qual_Focal_adhesion; KEGG hsa04510; GO:0005925. Original Kegg Entry Focal adhesion - Homo sapiens (human)
- Inositol 1,3,4-trisphosphate: symbol qual_Inositol_134trisphosphate; KEGG C01243; CHEBI:18228. Original Kegg Entry Inositol 1,3,4-trisphosphate All given names: 1D-myo-Inositol 1,3,4-trisphosphate D-myo-Inositol 1,3,4-trisphosphate Inositol 1,3,4-trisphosphate Formula: C6H15O15P3
- Inositol 1,3,4,5-tetrakisphosphate: symbol qual_Inositol_1345tetrakisphosphate; KEGG C01272; CHEBI:16783. Original Kegg Entry Inositol 1,3,4,5-tetrakisphosphate All given names: 1D-myo-Inositol 1,3,4,5-tetrakisphosphate D-myo-Inositol 1,3,4,5-tetrakisphosphate Inositol 1,3,4,5-tetrakisphosphate Formula: C6H16O18P4
- Inositol 4-phosphate: symbol qual_Inositol_4phosphate; KEGG C03546; CHEBI:18384. Original Kegg Entry Inositol 4-phosphate All given names: myo-Inositol 4-phosphate D-myo-Inositol 4-phosphate 1D-myo-Inositol 4-phosphate 1D-myo-Inositol 4-monophosphate Inositol 4-phosphate Formula: C6H13O9P
- Inositol 3-phosphate: symbol qual_Inositol_3phosphate; KEGG C04006; CHEBI:18169. Original Kegg Entry L-myo-Inositol 1-phosphate All given names: 1D-myo-Inositol 3-phosphate D-myo-Inositol 3-phosphate myo-Inositol 3-phosphate Inositol 3-phosphate 1D-myo-Inositol 3-monophosphate D-myo-Inositol 3-monophosphate myo-Inositol 3-monophosphate Inositol 3-monophosphate 1L-myo-Inositol 1-phosphate L-myo-Inositol 1-phosphate Formula: C6H13O9P
- Inositol 1-phosphate: symbol qual_Inositol_1phosphate; KEGG C01177; CHEBI:18297. Original Kegg Entry 1D-myo-Inositol 1-monophosphate All given names: Inositol 1-phosphate myo-Inositol 1-phosphate 1D-myo-Inositol 1-phosphate D-myo-Inositol 1-phosphate 1D-myo-Inositol 1-monophosphate Formula: C6H13O9P
- Inositol 1,3,4,5,6-pentakisphosphate: symbol qual_Inositol_13456pentakisphosphate; KEGG C01284; CHEBI:16322. Original Kegg Entry Inositol 1,3,4,5,6-pentakisphosphate All given names: 1D-myo-Inositol 1,3,4,5,6-pentakisphosphate D-myo-Inositol 1,3,4,5,6-pentakisphosphate Inositol 1,3,4,5,6-pentakisphosphate Formula: C6H17O21P5
- Ins(1,4,5)P3: symbol qual_Ins145P3; KEGG C01245; CHEBI:16595. Original Kegg Entry Ins(1,4,5)P3 All given names: D-myo-Inositol 1,4,5-trisphosphate 1D-myo-Inositol 1,4,5-trisphosphate Inositol 1,4,5-trisphosphate Ins(1,4,5)P3 Formula: C6H15O15P3
- Inositol 1,4-bisphosphate: symbol qual_Inositol_14bisphosphate; KEGG C01220; CHEBI:17816. Original Kegg Entry Inositol 1,4-bisphosphate All given names: 1D-myo-Inositol 1,4-bisphosphate D-myo-Inositol 1,4-bisphosphate myo-Inositol 1,4-bisphosphate Inositol 1,4-bisphosphate Formula: C6H14O12P2
- Inositol 3,4-bisphosphate: symbol qual_Inositol_34bisphosphate; KEGG C04063; CHEBI:28858. Original Kegg Entry Inositol 3,4-bisphosphate All given names: D-myo-Inositol 3,4-bisphosphate 1D-myo-Inositol 3,4-bisphosphate Inositol 3,4-bisphosphate Formula: C6H14O12P2
- Inositol 1,3-bisphosphate: symbol qual_Inositol_13bisphosphate; KEGG C04062; CHEBI:18225. Original Kegg Entry Inositol 1,3-bisphosphate All given names: D-myo-Inositol 1,3-bisphosphate 1D-myo-Inositol 1,3-bisphosphate myo-Inositol 1,3-bisphosphate Inositol 1,3-bisphosphate Formula: C6H14O12P2
- Inositol 1,3,4,6-tetrakisphosphate: symbol qual_Inositol_1346tetrakisphosphate; KEGG C04477; CHEBI:16155. Original Kegg Entry Inositol 1,3,4,6-tetrakisphosphate All given names: 1D-myo-Inositol 1,3,4,6-tetrakisphosphate D-myo-Inositol 1,3,4,6-tetrakisphosphate Inositol 1,3,4,6-tetrakisphosphate Formula: C6H16O18P4
- Phosphatidylinositol-4,5-bisphosphate: symbol qual_Phosphatidylinositol45bisphosphate; KEGG C04637; CHEBI:18348. Original Kegg Entry 1,2-Diacyl-sn-glycero-3-phospho-(1'-myo-inositol-4',5'-bisphosphate) All given names: 1-Phosphatidyl-D-myo-inositol 4,5-bisphosphate 1-Phosphatidyl-1D-myo-inositol 4,5-bisphosphate Phosphatidyl-myo-inositol 4,5-bisphosphate Phosphatidylinositol-4,5-bisphosphate 1,2-Diacyl-sn-glycero-3-phospho-(1'-myo-inositol-4',5'-bisphosphate) Formula: C11H19O19P3R2
- Bios I: symbol qual_Bios_I; KEGG C00137; CHEBI:17268. Original Kegg Entry Bios I All given names: myo-Inositol D-myo-Inositol 1D-myo-Inositol L-myo-Inositol 1L-myo-Inositol meso-Inositol Inositol Dambose Cyclohexitol Meat sugar Bios I Formula: C6H12O6
- Phytate: symbol qual_Phytate; KEGG C01204; CHEBI:17401. Original Kegg Entry 1D-myo-Inositol hexakisphosphate All given names: myo-Inositol hexakisphosphate Phytic acid Phytate 1D-myo-Inositol 1,2,3,4,5,6-hexakisphosphate D-myo-Inositol 1,2,3,4,5,6-hexakisphosphate myo-Inositol 1,2,3,4,5,6-hexakisphosphate Inositol 1,2,3,4,5,6-hexakisphosphate 1D-myo-Inositol hexakisphosphate Formula: C6H18O24P6
- CDP-diacylglycerol: symbol qual_CDPdiacylglycerol; KEGG C00269; CHEBI:17962. Original Kegg Entry 1,2-Diacyl-sn-glycero-3-cytidine-5'-diphosphate All given names: CDP-diacylglycerol CDP-1,2-diacylglycerol 1,2-Diacyl-sn-glycero-3-cytidine-5'-diphosphate Formula: C14H19N3O15P2R2
- Phosphatidate: symbol qual_Phosphatidate; KEGG C00416; CHEBI:16337. Original Kegg Entry 3-sn-Phosphatidate All given names: Phosphatidate Phosphatidic acid 1,2-Diacyl-sn-glycerol 3-phosphate 3-sn-Phosphatidate Formula: C5H7O8PR2
- Diglyceride: symbol qual_Diglyceride; KEGG C00165; KEGG C00641; CHEBI:18035; CHEBI:17815. Original Kegg Entry Diglyceride All given names: Diacylglycerol Diglyceride Formula: C5H6O5R2 L-1,2-Diacylglycerol All given names: 1,2-Diacyl-sn-glycerol 1,2-Diacylglycerol L-1,2-Diacylglycerol Formula: C5H6O5R2
- 1-Phosphatidyl-1D-myo-inositol 3-phosphate: symbol qual_SId_Phosphatidyl1Dmyoinositol_3phosphate; KEGG C04549; CHEBI:17283. Original Kegg Entry 1,2-Diacyl-sn-glycero-3-phospho-(1'-myo-inositol-3'-phosphate) All given names: 1-Phosphatidyl-1D-myo-inositol 3-phosphate 1,2-Diacyl-sn-glycero-3-phospho-(1'-myo-inositol-3'-phosphate) Formula: C11H18O16P2R2
- Phosphatidylinositol-3,4,5-trisphosphate: symbol qual_Phosphatidylinositol345trisphosphate; KEGG C05981; CHEBI:16618. Original Kegg Entry 1,2-Diacyl-sn-glycero-3-phospho-(1'-myo-inositol-3',4',5'-bisphosphate) All given names: Phosphatidylinositol-3,4,5-trisphosphate 1-Phosphatidyl-1D-myo-inositol 3,4,5-trisphosphate 1,2-Diacyl-sn-glycero-3-phospho-(1'-myo-inositol-3',4',5'-bisphosphate) Formula: C11H20O22P4R2
- Phosphatidylinositol 4-phosphate: symbol qual_Phosphatidylinositol_4phosphate; KEGG C01277; CHEBI:17526. Original Kegg Entry 1,2-Diacyl-sn-glycero-3-phospho-(1'-myo-inositol-4'-phosphate) All given names: 1-Phosphatidyl-1D-myo-inositol 4-phosphate Phosphatidylinositol 4-phosphate 1,2-Diacyl-sn-glycero-3-phospho-(1'-myo-inositol-4'-phosphate) Formula: C11H18O16P2R2
- Phosphatidylinositol: symbol qual_Phosphatidylinositol; KEGG C01194; CHEBI:16749. Original Kegg Entry Phosphatidylinositol All given names: 1-Phosphatidyl-D-myo-inositol 1-Phosphatidyl-1D-myo-inositol 1-Phosphatidyl-myo-inositol Phosphatidyl-1D-myo-inositol (3-Phosphatidyl)-1-D-inositol 1,2-Diacyl-sn-glycero-3-phosphoinositol Phosphatidylinositol Formula: C11H17O13PR2
- CALM: symbol qual_CALM; KEGG hsa:163688; KEGG hsa:51806; KEGG hsa:801; KEGG hsa:805; KEGG hsa:808; KEGG hsa:810; GeneID 163688; GeneID 51806. Original Kegg Entry Description for “CALML6, CAGLP”: calmodulin-like 6 Description for “CALML5, CLSP”: calmodulin-like 5 Description for “CALM1, CALM2, CALM3, CALML2, CAMI, DD132, PHKD, caM”: calmodulin 1 (phosphorylase kinase, delta) (EC:2.7.11.19) Description for “CALM2, CALM1, CALM3, CAMII, FLJ99410, PHKD, PHKD2”: calmodulin 2 (phosphorylase kinase, delta) (EC:2.7.11.19) Description for “CALM3, CALM1, CALM2, PHKD, PHKD3”: calmodulin 3 (phosphorylase kinase, delta) (EC:2.7.11.19) Description for “CALML3, CLP”: calmodulin-like 3
- PRKC: symbol qual_PRKC; KEGG hsa:5578; KEGG hsa:5579; KEGG hsa:5582; GeneID 5578; GeneID 5579; GeneID 5582; OMIM:176960; OMIM:176970. Original Kegg Entry Description for “PRKCA, AAG6, MGC129900, MGC129901, PKC-alpha, PKCA, PRKACA”: protein kinase C, alpha Description for “PRKCB, MGC41878, PKC-beta, PKCB, PRKCB1, PRKCB2”: protein kinase C, beta Description for “PRKCG, MGC57564, PKC-gamma, PKCC, PKCG, SCA14”: protein kinase C, gamma (EC:2.7.11.13)
- ITPR: symbol qual_ITPR; KEGG hsa:3708; KEGG hsa:3709; KEGG hsa:3710; GeneID 3708; GeneID 3709; GeneID 3710; OMIM:147265; OMIM:600144. Original Kegg Entry Description for “ITPR1, DKFZp313E1334, DKFZp313N1434, INSP3R1, IP3R, IP3R1, SCA15, SCA16”: inositol 1,4,5-trisphosphate receptor, type 1 Description for “ITPR2, IP3R2”: inositol 1,4,5-trisphosphate receptor, type 2 Description for “ITPR3, FLJ36205, IP3R, IP3R3”: inositol 1,4,5-trisphosphate receptor, type 3
- CDIPT: symbol qual_CDIPT; KEGG hsa:10423; GeneID 10423; OMIM:605893; Ensembl ENSG00000103502; UniProt O14735 CDIPT; UniProt A8K3L7; hgnc HGNC:1769; KEGG R01802. Original Kegg Entry Description for “CDIPT, MGC1328, PIS, PIS1”: CDP-diacylglycerol--inositol 3-phosphatidyltransferase (EC:2.7.8.11)
- PIK3: symbol qual_PIK3; KEGG hsa:23533; KEGG hsa:5290; KEGG hsa:5291; KEGG hsa:5293; KEGG hsa:5294; KEGG hsa:5295; KEGG hsa:5296; KEGG hsa:8503. Original Kegg Entry Description for “PIK3R5, F730038I15Rik, FLJ26116, FOAP-2, P101-PI3K, p101”: phosphoinositide-3-kinase, regulatory subunit 5 Description for “PIK3CA, MGC142161, MGC142163, PI3K, p110-alpha”: phosphoinositide-3-kinase, catalytic, alpha polypeptide Description for “PIK3CB, DKFZp779K1237, MGC133043, P110BETA, PI3K, PI3KBETA, PIK3C1”: phosphoinositide-3-kinase, catalytic, beta polypeptide (EC:2.7.1.153) Description for “PIK3CD, P110DELTA, PI3K, p110D”: phosphoinositide-3-kinase, catalytic, delta polypeptide (EC:2.7.1.153) Description for “PIK3CG, PI3CG, PI3K, PI3Kgamma, PIK3”: p
- PIP5K1: symbol qual_PIP5K1; KEGG hsa:23396; KEGG hsa:8394; KEGG hsa:8395; GeneID 23396; GeneID 8394; GeneID 8395; OMIM:606102; OMIM:603275. Original Kegg Entry Description for “PIP5K1C, KIAA0589, LCCS3, PIP5K-GAMMA, PIP5Kgamma, PIPKIg_v4”: phosphatidylinositol-4-phosphate 5-kinase, type I, gamma (EC:2.7.1.68) Description for “PIP5K1A”: phosphatidylinositol-4-phosphate 5-kinase, type I, alpha (EC:2.7.1.68) Description for “PIP5K1B, MSS4, STM7”: phosphatidylinositol-4-phosphate 5-kinase, type I, beta (EC:2.7.1.68)
- PI4K: symbol qual_PI4K; KEGG hsa:5297; KEGG hsa:5298; KEGG hsa:55300; KEGG hsa:55361; GeneID 5297; GeneID 5298; GeneID 55300; GeneID 55361. Original Kegg Entry Description for “PI4KA, FLJ16556, PI4K-ALPHA, PIK4CA, pi4K230”: phosphatidylinositol 4-kinase, catalytic, alpha (EC:2.7.1.67) Description for “PI4KB, DKFZp686O1820, FLJ30129, NPIK, PI4K-BETA, PI4K92, PI4KBETA, PI4KIIIBETA, PIK4CB”: phosphatidylinositol 4-kinase, catalytic, beta (EC:2.7.1.67) Description for “PI4K2B, FLJ11105, PI4KIIB, PIK42B”: phosphatidylinositol 4-kinase type 2 beta (EC:2.7.1.67) Description for “PI4K2A, DKFZp761G1923, PI4KII, PIK42A, RP11-548K23.6”: phosphatidylinositol 4-kinase type 2 alpha (EC:2.7.1.67)
- PIK3: symbol qual_PIK3_1; KEGG hsa:23533; KEGG hsa:5289; KEGG hsa:5295; KEGG hsa:5296; KEGG hsa:8503; GeneID 23533; GeneID 5289; GeneID 5295. Original Kegg Entry Description for “PIK3R5, F730038I15Rik, FLJ26116, FOAP-2, P101-PI3K, p101”: phosphoinositide-3-kinase, regulatory subunit 5 Description for “PIK3C3, MGC61518, VPS34, hVps34”: phosphoinositide-3-kinase, class 3 (EC:2.7.1.137) Description for “PIK3R1, GRB1, p85, p85-ALPHA”: phosphoinositide-3-kinase, regulatory subunit 1 (alpha) Description for “PIK3R2, P85B, p85, p85-BETA”: phosphoinositide-3-kinase, regulatory subunit 2 (beta) Description for “PIK3R3, DKFZp686P05226, FLJ41892, p55, p55-GAMMA”: phosphoinositide-3-kinase, regulatory subunit 3 (gamma)
- CDS: symbol qual_CDS; KEGG hsa:1040; KEGG hsa:8760; GeneID 1040; GeneID 8760; OMIM:603548; OMIM:603549; Ensembl ENSG00000163624; Ensembl ENSG00000101290. Original Kegg Entry Description for “CDS1, CDS”: CDP-diacylglycerol synthase (phosphatidate cytidylyltransferase) 1 (EC:2.7.7.41) Description for “CDS2, FLJ12936, FLJ38111, FLJ41837”: CDP-diacylglycerol synthase (phosphatidate cytidylyltransferase) 2 (EC:2.7.7.41)
- DGK: symbol qual_DGK; KEGG hsa:1606; KEGG hsa:1607; KEGG hsa:1608; KEGG hsa:160851; KEGG hsa:1609; KEGG hsa:8525; KEGG hsa:8526; KEGG hsa:8527. Original Kegg Entry Description for “DGKA, DAGK, DAGK1, DGK-alpha, MGC12821, MGC42356”: diacylglycerol kinase, alpha 80kDa (EC:2.7.1.107) Description for “DGKB, DAGK2, DGK, DGK-BETA, KIAA0718”: diacylglycerol kinase, beta 90kDa (EC:2.7.1.107) Description for “DGKG, DAGK3, DGK-GAMMA, MGC104993, MGC133330”: diacylglycerol kinase, gamma 90kDa (EC:2.7.1.107) Description for “DGKH, DGKeta, DKFZp761I1510”: diacylglycerol kinase, eta (EC:2.7.1.107) Description for “DGKQ, DAGK, DAGK4, DAGK7”: diacylglycerol kinase, theta 110kDa (EC:2.7.1.107) Description for “DGKZ, DAGK5, DAGK6, DGK-ZETA, hDGKzeta”: d
- INPP4: symbol qual_INPP4; KEGG hsa:3631; KEGG hsa:8821; GeneID 3631; GeneID 8821; OMIM:600916; OMIM:607494; Ensembl ENSG00000040933; Ensembl ENSG00000109452. Original Kegg Entry Description for “INPP4A, INPP4, TVAS1”: inositol polyphosphate-4-phosphatase, type I, 107kDa (EC:3.1.3.66) Description for “INPP4B, MGC132014”: inositol polyphosphate-4-phosphatase, type II, 105kDa (EC:3.1.3.66)
- PIK3: symbol qual_PIK3_2; KEGG hsa:23533; KEGG hsa:5286; KEGG hsa:5287; KEGG hsa:5288; KEGG hsa:5295; KEGG hsa:5296; KEGG hsa:8503; GeneID 23533. Original Kegg Entry Description for “PIK3R5, F730038I15Rik, FLJ26116, FOAP-2, P101-PI3K, p101”: phosphoinositide-3-kinase, regulatory subunit 5 Description for “PIK3C2A, CPK, DKFZp686L193, MGC142218, PI3-K-C2(ALPHA), PI3-K-C2A”: phosphoinositide-3-kinase, class 2, alpha polypeptide (EC:2.7.1.154) Description for “PIK3C2B, C2-PI3K, DKFZp686G16234”: phosphoinositide-3-kinase, class 2, beta polypeptide (EC:2.7.1.154) Description for “PIK3C2G, MGC163149, PI3K-C2GAMMA”: phosphoinositide-3-kinase, class 2, gamma polypeptide (EC:2.7.1.154) Description for “PIK3R1, GRB1, p85, p85-ALPHA”: phosphoinosit
- PIKFYVE: symbol qual_PIKFYVE; KEGG hsa:200576; GeneID 200576; OMIM:609414; Ensembl ENSG00000115020; UniProt Q9Y2I7 PIKFYVE; UniProt Q08AR7 PIKFYVE; hgnc HGNC:23785; KEGG R05802. Original Kegg Entry Description for “PIKFYVE, CFD, FAB1, FLJ37746, KIAA0981, MGC40423, PIP5K, PIP5K3”: phosphoinositide kinase, FYVE finger containing (EC:2.7.1.150)
- SYNJ1: symbol qual_SYNJ1; KEGG hsa:3633; KEGG hsa:4952; KEGG hsa:56623; KEGG hsa:8867; KEGG hsa:8871; GeneID 3633; GeneID 4952; GeneID 56623. Original Kegg Entry Description for “INPP5B, 5PTase, MGC65156, MGC71303”: inositol polyphosphate-5-phosphatase, 75kDa (EC:3.1.3.36) Description for “OCRL, INPP5F, LOCR, NPHL2, OCRL-1, OCRL1”: oculocerebrorenal syndrome of Lowe (EC:3.1.3.36) Description for “INPP5E, CORS1, CPD4, JBTS1, MGC117201, MORMS, PPI5PIV”: inositol polyphosphate-5-phosphatase, 72 kDa (EC:3.1.3.36) Description for “SYNJ1, INPP5G”: synaptojanin 1 (EC:3.1.3.36) Description for “SYNJ2, INPP5H, KIAA0348, MGC44422”: synaptojanin 2 (EC:3.1.3.36)
- PIP4K2: symbol qual_PIP4K2; KEGG hsa:5305; KEGG hsa:79837; KEGG hsa:8396; GeneID 5305; GeneID 79837; GeneID 8396; OMIM:603140; OMIM:603261. Original Kegg Entry Description for “PIP4K2A, FLJ13267, PI5P4KA, PIP5K2A, PIP5KII-alpha, PIP5KIIA, PIPK”: phosphatidylinositol-5-phosphate 4-kinase, type II, alpha (EC:2.7.1.149) Description for “PIP4K2C, FLJ22055, PIP5K2C”: phosphatidylinositol-5-phosphate 4-kinase, type II, gamma (EC:2.7.1.149) Description for “PIP4K2B, PI5P4KB, PIP5K2B, PIP5KIIB, PIP5KIIbeta”: phosphatidylinositol-5-phosphate 4-kinase, type II, beta (EC:2.7.1.149)
- IMPA: symbol qual_IMPA; KEGG hsa:3612; KEGG hsa:3613; GeneID 3612; GeneID 3613; OMIM:602064; OMIM:605922; Ensembl ENSG00000133731; Ensembl ENSG00000141401. Original Kegg Entry Description for “IMPA1, IMP, IMPA”: inositol(myo)-1(or 4)-monophosphatase 1 Description for “IMPA2”: inositol(myo)-1(or 4)-monophosphatase 2 (EC:3.1.3.25)
- INPP1: symbol qual_INPP1; KEGG hsa:3628; GeneID 3628; OMIM:147263; Ensembl ENSG00000151689; UniProt P49441 INPP1; UniProt Q6IBG4; hgnc HGNC:6071; KEGG R03427. Original Kegg Entry Description for “INPP1, MGC110984”: inositol polyphosphate-1-phosphatase (EC:3.1.3.57)
- INPP: symbol qual_INPP; KEGG hsa:27124; KEGG hsa:3632; KEGG hsa:3636; KEGG hsa:51763; GeneID 27124; GeneID 3632; GeneID 3636; GeneID 51763. Original Kegg Entry Description for “INPP5J, INPP5, MGC129984, PIB5PA, PIPP”: inositol polyphosphate-5-phosphatase J (EC:3.1.3.56) Description for “INPP5A, 5PTASE, DKFZp434A1721, MGC116947, MGC116949”: inositol polyphosphate-5-phosphatase, 40kDa (EC:3.1.3.56) Description for “INPPL1, SHIP2”: inositol polyphosphate phosphatase-like 1 (EC:3.1.3.n1) Description for “INPP5K, PPS, SKIP”: inositol polyphosphate-5-phosphatase K (EC:3.1.3.56)
- ITPK1: symbol qual_ITPK1; KEGG hsa:3705; GeneID 3705; OMIM:601838; Ensembl ENSG00000100605; UniProt Q13572 ITPK1; hgnc HGNC:6177; KEGG R03429; EC 2.7.1.134. Original Kegg Entry Description for “ITPK1, ITRPK1”: inositol-tetrakisphosphate 1-kinase (EC:2.7.1.134 2.7.1.159)
- ITPK: symbol qual_ITPK; KEGG hsa:3706; KEGG hsa:3707; GeneID 3706; GeneID 3707; OMIM:147521; OMIM:147522; Ensembl ENSG00000137825; Ensembl ENSG00000143772. Original Kegg Entry Description for “ITPKA, IP3-3KA, IP3KA”: inositol-trisphosphate 3-kinase A (EC:2.7.1.127) Description for “ITPKB, IP3-3KB, IP3K, IP3K-B, IP3KB, PIG37”: inositol-trisphosphate 3-kinase B (EC:2.7.1.127)
- INPP5D: symbol qual_INPP5D; KEGG hsa:3635; GeneID 3635; OMIM:601582; Ensembl ENSG00000168918; UniProt Q92835 INPP5D; hgnc HGNC:6079; EC 3.1.3.n1. Original Kegg Entry Description for “INPP5D, MGC104855, MGC142140, MGC142142, SHIP, SHIP1, SIP-145, hp51CN”: inositol polyphosphate-5-phosphatase, 145kDa (EC:3.1.3.n1)

Logical rules
- PIK3 (qual_PIK3_1): 
   inputs: PLC (regulates)
- PLC: 
   inputs: PTEN (regulates)
- CDIPT: 
   inputs: PLC (regulates)
- PIK3 (qual_PIK3_1): 
   inputs: PTEN (regulates)
- PIK3 (qual_PIK3_1): 
   inputs: PTEN (regulates)
- PIK3 (qual_PIK3_1): 
   inputs: CDIPT (regulates)
- CDIPT: 
   inputs: PTEN (regulates)
- PTEN: 
   inputs: PIP4K2 (regulates)
- PIP4K2: 
   inputs: PIK3 (qual_PIK3) (regulates)
- PIP4K2: 
   inputs: PLC (regulates)
- PTEN: 
   inputs: PIK3 (qual_PIK3) (regulates)
- PTEN: 
   inputs: PIK3 (qual_PIK3) (regulates)
- PTEN: 
   inputs: PLC (regulates)
- PIK3 (qual_PIK3): 
   inputs: PLC (regulates)
- PI4K: 
   inputs: PIP5K1 (regulates)
- SYNJ1: 
   inputs: PI4K (regulates)
- PIK3 (qual_PIK3_2): 
   inputs: PI4K (regulates)
- PI4K: 
   inputs: PTEN (regulates)
- PLC: 
   inputs: PI4K (regulates)
- SYNJ1: 
   inputs: PIP5K1 (regulates)
- SYNJ1: 
   inputs: PIP5K1 (regulates)
- PIK3 (qual_PIK3_2): 
   inputs: PIP5K1 (regulates)
- PIP5K1: 
   inputs: PTEN (regulates)
- PLC: 
   inputs: PIP5K1 (regulates)
- SYNJ1: 
   inputs: PIK3 (qual_PIK3_2) (regulates)
- SYNJ1: 
   inputs: PTEN (regulates)
- PLC: 
   inputs: SYNJ1 (regulates)
- PIK3 (qual_PIK3_2): 
   inputs: PTEN (regulates)
- PIK3 (qual_PIK3_2): 
   inputs: PTEN (regulates)
- PLC: 
   inputs: PIK3 (qual_PIK3_2) (regulates)
- PLC: 
   inputs: PTEN (regulates)
- PTEN: 
   inputs: INPP5D (regulates)
- INPP5D: 
   inputs: PIK3 (qual_PIK3) (regulates)
- PIKFYVE: 
   inputs: PIK3 (qual_PIK3_1) (regulates)
- INPP4: 
   inputs: PIK3 (qual_PIK3_1) (regulates)
- PIKFYVE: 
   inputs: PTEN (regulates)
- INPP4: 
   inputs: PTEN (regulates)
- PIKFYVE: 
   inputs: INPP4 (regulates)
- PIK3 (qual_PIK3_2): 
   inputs: INPP4 (regulates)
- INPP5D: 
   inputs: PIK3 (qual_PIK3_2) (regulates)
- INPP4: 
   inputs: PTEN (regulates)
- INPP5D: 
   inputs: PTEN (regulates)
- INPP5D: 
   inputs: INPP4 (regulates)
- ITPK: 
   inputs: INPP (regulates)
- INPP: 
   inputs: INPP1 (regulates)
- INPP1: 
   inputs: INPP4 (regulates)
- INPP4: 
   inputs: IMPA (regulates)
- IMPA: 
   inputs: IMPA (regulates)
- IMPA: 
   inputs: IMPA (regulates)
- IMPA: 
   inputs: CDIPT (regulates)
- IMPA: 
   inputs: IMPA (regulates)
- IMPA: 
   inputs: CDIPT (regulates)
- IMPA: 
   inputs: CDIPT (regulates)
- ITPK: 
   inputs: PLC (regulates)
- ITPK: 
   inputs: ITPR (regulates)
- ITPK: 
   inputs: INPP (regulates)
- ITPR: 
   inputs: PLC (regulates)
- INPP: 
   inputs: PLC (regulates)
- INPP: 
   inputs: ITPR (regulates)
- PLC: 
   inputs: INPP (regulates)
- INPP: 
   inputs: INPP1 (regulates)
- PLC: 
   inputs: INPP1 (regulates)
- INPP1: 
   inputs: IMPA (regulates)
- PLC: 
   inputs: PLC (regulates)
- PLC: 
   inputs: PLC (regulates)
- PLC: 
   inputs: DGK (regulates)
- PLC: 
   inputs: PLC (regulates)
- DGK: 
   inputs: PLC (regulates)
- DGK: 
   inputs: PLC (regulates)
- DGK: 
   inputs: CDS (regulates)
- CDS: 
   inputs: CDIPT (regulates)
- CALM: 
   inputs: ITPK (activates)
- PIP4K2: 
   inputs: PIP5K1 (regulates)
- PIP4K2: 
   inputs: SYNJ1 (regulates)
- PTEN: 
   inputs: PIP5K1 (regulates)
- PIP5K1: 
   inputs: PIK3 (qual_PIK3) (regulates)
- PIP5K1: 
   inputs: PLC (regulates)
- PTEN: 
   inputs: SYNJ1 (regulates)
- SYNJ1: 
   inputs: PIK3 (qual_PIK3) (regulates)
- SYNJ1: 
   inputs: PLC (regulates)
- PI4K: 
   inputs: PLC (regulates)
- PIK3 (qual_PIK3_1): 
   inputs: PI4K (regulates)
- PI4K: 
   inputs: PTEN (regulates)
- PI4K: 
   inputs: CDIPT (regulates)
- IMPA: 
   inputs: PLC (regulates)